MNXR110931: fluoroacetaldehyde:L-threonine aldehydetransferase

Reaction: L-threonine + fluoroacetaldehyde = 4-fluoro-L-threonine + acetaldehyde
Mass and charge balanced.
Compounds:
- L-threonine (MNXM142; chebi:57926), C4H9NO3, charge 0, SMILES C[C@@H](O)[C@H]([NH3+])C(=O)[O-]
- fluoroacetaldehyde (MNXM2121; chebi:14272), C2H3FO, charge 0, SMILES O=CCF
- 4-fluoro-L-threonine (MNXM4362; chebi:57264), C4H8FNO3, charge 0, SMILES [NH3+][C@H](C(=O)[O-])[C@H](O)CF
- acetaldehyde (MNXM75; chebi:15343), C2H4O, charge 0, SMILES CC=O
EC numbers: 2.2.1.8 (fluorothreonine transaldolase)

The same reaction in each source database:
- KEGG R07247 (fluoroacetaldehyde:L-threonine aldehydetransferase): L-Threonine + Fluoroacetaldehyde <=> Acetaldehyde + 4-Fluoro-L-threonine
- MetaCyc RXN-11747: fluoroacetaldehyde + L-threonine => acetaldehyde + 4-fluorothreonine
- Rhea 11748: fluoroacetaldehyde + L-threonine = 4-fluoro-L-threonine + acetaldehyde
- ModelSEED rxn05014 (fluoroacetaldehyde:L-threonine aldehydetransferase; R07247; fluorothreonine transaldolase): L-Threonine + Fluoroacetaldehyde = Acetaldehyde + 4-Fluoro-L-threonine
